reduced production, VEGF leads to abnormal, placental vasculature morphology
Key event relationship 2407, AOP-Wiki
Upstream event: reduced production, VEGF
Downstream event: abnormal, placental vasculature morphology

Part of:
- AhR activation leading to preeclampsia (AOP 151)